A human gene variant entry

[Variations]
mutations; OmimVar: 605799

[Networks]
Cobalamin transport and metabolism (nt06538)

[Diseases]
Vitamin B12 deficiency anaemia (H01277)

The variant described above: AMN deficiency
KEGG variant 81693v1, Homo sapiens
Type: Loss of function
Gene: AMN  amnion associated transmembrane protein

[References]
Storm T et al. Detailed investigations of proximal tubular function in Imerslund-Grasbeck syndrome. BMC Med Genet 14:111 (2013) PMID:24156255
